A KEGG ortholog group

Functional classification:
  KEGG Orthology (KO) > Brite Hierarchies > Protein families: signaling and cellular processes > Prokaryotic defense system
  Prokaryotic defense system > Toxin-antitoxin system (TA system) > Type I TA system > Hok-Sok

The ortholog described above: protein HokC/D
KEGG ortholog K18919
Symbol: hokC_D

Genes in model organisms:
  Escherichia coli K-12 MG1655: mokC, hokD, hokC

References:
  Pedersen K and Gerdes K. Multiple hok genes on the chromosome of Escherichia coli. Mol Microbiol 32:1090-102 (1999) doi:10.1046/j.1365-2958.1999.01431.x
